# 5-deoxy-D-glucuronate aldose-ketose-isomerase
KEGG reaction R08503

Equation
5-Deoxy-D-glucuronate <=> 2-Deoxy-5-keto-D-gluconic acid

Compounds
2-Deoxy-5-keto-D-gluconic acid (C06892, C6H10O6)
5-Deoxy-D-glucuronate (C16737, C6H10O6)

Substrate-product pairs
2-Deoxy-5-keto-D-gluconic acid / 5-Deoxy-D-glucuronate (RC00541)

Pathways
Inositol phosphate metabolism (map00562)
Metabolic pathways (map01100)
Microbial metabolism in diverse environments (map01120)

Enzymes
5-deoxy-glucuronate isomerase (EC 5.3.1.30)

Orthologs
5-deoxy-glucuronate isomerase (iolB, K03337)

Cross-references
RHEA: 25843
